Organism: Yersinia pseudotuberculosis serotype O:3 (strain YPIII)

Sub-pathway: O-succinyl-L-homoserine from L-homoserine
Step 1 of 1: Homoserine O-succinyltransferase, gene metAS (YPK_0363), UniProt B1JJL9, EC 2.3.1.46
  L-homoserine + succinyl-CoA = O-succinyl-L-homoserine + CoA [RHEA:22008]
  Location: Cytoplasm
  Evidence for the pathway: by sequence model

Pathway: L-methionine biosynthesis via de novo pathway (amino-acid biosynthesis) in Yersinia pseudotuberculosis serotype O:3 (strain YPIII).
